Equation: 3'-N-debenzoyltaxol + benzoyl-CoA = paclitaxel + CoA + H(+)
Left side:
- 3'-N-debenzoyltaxol [3'-N-debenzoyltaxol(1+)]: CHEBI:63863; formula C40H48NO13, charge 1; SMILES CC(=O)O[C@H]1C(=O)[C@@]2(C)[C@H]([C@H](OC(=O)c3ccccc3)[C@]3(O)C[C@H](OC(=O)[C@H](O)[C@@H]([NH3+])c4ccccc4)C(C)=C1C3(C)C)[C@]1(OC(C)=O)CO[C@@H]1C[C@@H]2O
- benzoyl-CoA [benzoyl-CoA(4−)]: CHEBI:57369; formula C28H36N7O17P3S, charge -4; SMILES CC(C)(COP(=O)([O-])OP(=O)([O-])OC[C@H]1O[C@@H](n2cnc3c(N)ncnc32)[C@H](O)[C@@H]1OP(=O)([O-])[O-])[C@@H](O)C(=O)NCCC(=O)NCCSC(=O)c1ccccc1
Right side:
- paclitaxel: CHEBI:45863; formula C47H51NO14, charge 0; SMILES CC(=O)O[C@H]1C(=O)[C@@]2(C)[C@H]([C@H](OC(=O)c3ccccc3)[C@]3(O)C[C@H](OC(=O)[C@H](O)[C@@H](NC(=O)c4ccccc4)c4ccccc4)C(C)=C1C3(C)C)[C@]1(OC(C)=O)CO[C@@H]1C[C@@H]2O
- CoA [coenzyme A(4−)]: CHEBI:57287; formula C21H32N7O16P3S, charge -4; SMILES CC(C)(COP(=O)([O-])OP(=O)([O-])OC[C@H]1O[C@@H](n2cnc3c(N)ncnc32)[C@H](O)[C@@H]1OP(=O)([O-])[O-])[C@@H](O)C(=O)NCCC(=O)NCCS
- H(+) [hydron]: CHEBI:15378; formula H, charge 1; SMILES [H+]
Reaction SMILES (left to right): [H][C@]12[C@H](OC(=O)C3=CC=CC=C3)[C@]3(O)C[C@H](OC(=O)[C@H](O)[C@@H]([NH3+])C4=CC=CC=C4)C(C)=C([C@@H](OC(C)=O)C(=O)[C@]1(C)[C@@H](O)C[C@H]1OC[C@]12OC(C)=O)C3(C)C.CC(C)(COP(=O)([O-])OP(=O)([O-])OC[C@H]1O[C@@H](N2C=NC3=C2N=CN=C3N)[C@H](O)[C@@H]1OP(=O)([O-])[O-])[C@@H](O)C(=O)NCCC(=O)NCCSC(=O)C1=CC=CC=C1>>[H][C@]12[C@H](OC(=O)C3=CC=CC=C3)[C@]3(O)C[C@H](OC(=O)[C@H](O)[C@@H](NC(=O)C4=CC=CC=C4)C4=CC=CC=C4)C(C)=C([C@@H](OC(C)=O)C(=O)[C@]1(C)[C@@H](O)C[C@H]1OC[C@]12OC(C)=O)C3(C)C.CC(C)(COP(=O)([O-])OP(=O)([O-])OC[C@H]1O[C@@H](N2C=NC3=C2N=CN=C3N)[C@H](O)[C@@H]1OP(=O)([O-])[O-])[C@@H](O)C(=O)NCCC(=O)NCCS.[H+]
Status: approved, chemically balanced.

Enzymes curated in Swiss-Prot (2 proteins, 2 organisms):
- Taxus canadensis (Canadian yew): TAX10 (Q8LL69; physiological direction left-to-right; experimental; PMID:12089320)
- Taxus chinensis (Chinese yew) (Taxus wallichiana var. chinensis): DBTNBT (P0DXK4; physiological direction left-to-right; experimental; PMID:38271490)

Literature: PMID:18621016, PMID:12089320, PMID:37897038

Enzyme classification: EC 2.3.1.321, 3'-N-debenzoyltaxol N-benzoyltransferase
Gene Ontology function: GO:0102923 3'-N-debenzoyl-2'-deoxytaxol N-benzoyltransferase activity
Cross-references: MetaCyc RXN-8859; KEGG R08171
Rhea entry RHEA:33687.
